# IFNG+IFNGR1
Organism: Homo sapiens
Identifier: complex of P01579_P15260

Regulation collected from pathway and interaction resources:
- Signalling regulators without a cited paper, each acts on IFNG+IFNGR1: IFNG [CellPhoneDB]

Intercellular roles and location: receptor, transmembrane